BioModels BIOMD0000001037: Alharbi2019 - Tumor-normal model (TNM) of the development of tumor cells and their impact on normal cell dynamics

Organism: Homo sapiens
Publication: doi:10.1109/ACCESS.2019.2940060
Annotated as: GO:0002347, DOID:162, NCIT:C18670

This ordinary differential equation model of the interactions between tumor and normal cells is based on the publication: S. A. Alharbi and A. S. Rambely, "Dynamic Simulation for Analyzing the Effects of the Intervention of Vitamins on Delaying the Growth of Tumor Cells," in IEEE Access, vol. 7, pp. 128816-128827, 2019 doi: 10.1109/ACCESS.2019.2940060.
Comment: This TNM model is described by the system of equations presented in (2), in the publication manuscript.
Abstract: The natural sources of the vitamins, which come from a balanced diet (as recommended by the World Cancer Research Fund and the American Institute for Cancer Research) contribute to protecting the body from advancing progressive of cancer stages. Thus, in this study, we analyze the effect of the intervention of vitamins on delaying the growth of cancer cells based on the dynamics of a normal cell cycle when the tumor cells appear in a tissue as a resulting for progressing abnormal cells due to the weak response of the immune system. We developed a mathematical model, called tumor-normal-vitamins model (TNVM), which is governed by a system of ordinary differential equations and refers to two main populations normal cells and tumor cells. This model considers the intervention of vitamins as a moderating factor within thirty days. The models are discussed analytically and numerically by utilizing the Runge-Kutta method to simulate them. The results of the analysis and simulation of free model illustrate that the model will be stable if the tumor cells succeed in eliminating normal cells in the tissue. Whereas, the analysis and simulation of the TNVM showed a case of coexistence between normal cells and tumor cells occur if an individual consumes a regular rate of vitamins that have been simulated to be 87% per day from a natural food source. Even though the response of the immune system is weak, the daily consumption of enough vitamins can play an essential role in delaying the development of an early stage of cancer. This study contributes to the increasing awareness regarding a healthy diet to reduce the risk of some deadly diseases, especially cancer.

Compartments: Whole_organism (size 1) NCIT:C13413

Species
- Normal_cells: initial 1; CL:0000000
- Tumor_cells: initial 1; CL:0001063

Reactions
1. Normal_cell_growth: (nothing) => Normal_cells
   rate = Whole_organism * Rate_Law_for_N_increase(r, Normal_cells, beta1)
   GO:0008283
2. Normal_cell_death/inhibition: Normal_cells => (nothing)
   modifier: Tumor_cells (raises the rate)
   rate = Whole_organism * Rate_Law_for_N_decrease(gamma, Normal_cells, Tumor_cells)
   GO:0008219
3. Tumor_cell_growth: (nothing) => Tumor_cells
   modifier: Normal_cells (raises the rate)
   rate = Whole_organism * Rate_Law_for_T_increase(alpha1, Tumor_cells, alpha2, beta2, Normal_cells)
   GO:0008283

Functions
- Rate_Law_for_N_increase(r, N, beta1) = r * N * (1 - beta1 * N)
- Rate_Law_for_T_increase(alpha1, T, alpha2, beta2, N) = alpha1 * T * (1 - alpha2 * T) + beta2 * N * T
- Rate_Law_for_N_decrease(gamma, N, T) = gamma * N * T

Parameters
r = 0.4312; beta1 = 2.99e-06; gamma = 0.9314; alpha1 = 0.4426; alpha2 = 0.4; beta2 = 1.1891